SynGO synapse annotation of Kcnd3
GO-CAM causal activity model. Organism: Mus musculus.
Rationale: Fig.7: "Electron micrographs showing that Kv4.3 is differentially expressed at putative inhibitory and excitatory synapses in mouse primary visual cortex. A, B, Kv4.3 immunoperoxidase labeling (dark reaction product marked by arrows) in thin dendrites is excluded from asymmetric synapses (AT1). The thick dendrite (D) does not express Kv4.3. C, D, Kv4.3 immunoperoxidase labeling (arrows) in postsynaptic membranes directly across Gray type 2 axon terminals (AT2) that contain flattened vesicles and form symmetric, putative inhibitory synapses with spine (Sp) and perikaryon (P) of a nonpyramidal cell [identified by infoldings of nuclear (Nu) membrane]" Fig.8: "Electron micrographs showing differential localization of Kv4.2 and Kv4.3 at GABAergic and non-GABAergic synapses in mouse primary visual cortex. A, Kv4.2 immunoperoxidase (arrows and arrowheads) expression in a GABA immunogold (black dots)-labeled section. Notice that Kv4.2 (arrows) is expressed in the spine (Sp) membrane but is excluded from the asymmetric synapse formed by a non-GABAergic Gray type 1 axon terminal (AT1). In contrast, Kv4.2 is expressed at a symmetric synapse formed by GABA immunogold-labeled Gray type 2 axon terminal. B, C, Postsynaptic localization of Kv4.3 immunoperoxidase labeling (arrows) at symmetric synapses formed by GABAergic (black dots) Gray type 2 axon terminals onto dendrite (D) and perikaryon (P). " Note: - Based on the known transmembrane topology of the protein, the "integral component of ... membrane" term was chosen.. Experimental description: "Mice were anesthetized and perfused as described for light microscopic experiments ... "
Gene products: Kcnd3

Annotated activities:
1. activity of Kcnd3 [PMID 17122053]
   occurs in: postsynaptic specialization membrane (part of GABA-ergic synapse (part of cerebral cortex)) [PMID 17122053]